Pathway figure: Endosomal traffic jams represent a pathogenic hub and therapeutic target in Alzheimer’s disease
Paper: Endosomal traffic jams represent a pathogenic hub and therapeutic target in Alzheimer’s disease. Scott A. Small, et al. Trends Neurosci. ;40(10):592-602. PMC5654621, F1
Candidate Homo sapiens genes, from OCR of the figure and alias matching: APP, BACE1, PICALM, SORL1, BIN1

Caption: As outlined in the flow diagram (upper panel) and as illustrated in the figure (lower panel), the four gene classes associated with Alzheimer’s disease are directly or indirectly linked to endosomal traffic jams. These traffic jams can occur by altering the balance of membrane traffic into the early endosomes via the endocytosis pathway (indicated by the green arrow in the figure), or more commonly by altering one of the three traffic pathways out of the early endosome (indicated by the numbered green arrows): 1. The degradation pathway, which is initiated by sorting cargo to the intraluminal vesicle (ILV). 2. The ‘recycling’ pathway to the cell surface. 3. The ‘retrograde’ pathway back to the trans-Golgi network. The four gene classes are:Endosomal Trafficking Genes. Typified by SORL1, BIN1, CD2AP and PICALM, this class directly affects the balance of membrane trafficking in and mainly out of the early endosome, upstream to amyloid accumulation. A downstream consequence is to increase APP and/or BACE1 at the endosomal membrane, leading to intracellular accumulation of βCTF and Aβ42, or to a decrease in the intraneuronal clearance of Aβ42. As illustrated, βCTF and/or Aβ42 can feed back and worsen endosomal traffic jams, creating a vicious cycleCholesterol Metabolism Genes. Typified by APOE4, this class can decrease the clearance of extracellular Aβ42, which can lead to increases in intracellular Aβ42. Additionally, this class can increase endocytosis or more likely reduce endosomal recycling, with a direct effect on endosomal traffic jams.Immune response genes. Typified by TREM2 this class can decrease the clearance of extracellular Aβ42, leading to increases in intracellular Aβ42, which in turn can contribute to endosomal traffic jams.APP processing genes. Including mutations in APP and the presenilins, this class leads to an intracellular accumulation of Aβ42 and/or βCTF and, which can act as drivers of endosomal traffic jams.
